A biosynthetic gene cluster
Organism: Lactococcus lactis (NCBI taxon 1358)
Biosynthetic class: saccharide
Locus: AY741550.2
Annotation: completeness unknown, quality questionable.

Genes, in cluster order
- AAX19714.1 (152 aa, - strand): unknown
- epsR (AAX19698.1; 105 aa, + strand): EpsR
- epsX (AAX19699.1; 255 aa, + strand): EpsX
- epsA (AAX19700.1; 259 aa, + strand): EpsA
- epsB (AAX19701.1; 231 aa, + strand): EpsB. predicted role: biosynthetic, additional
- epsC (AAX19702.1; 254 aa, + strand): EpsC
- epsD (AAX19703.1; 228 aa, + strand): EpsD. predicted role: biosynthetic, additional; domains Bac_transf
- epsE (AAX19704.1; 149 aa, + strand): EpsE
- epsF (AAX19705.1; 161 aa, + strand): EpsF. predicted role: biosynthetic, additional; domains Glyco_tran_28_C
- epsG (AAX19706.1; 187 aa, + strand): EpsG. predicted role: biosynthetic, additional; domains Glycos_transf_2
- epsH (AAX19707.1; 390 aa, + strand): EpsH
- epsI (AAX19708.1; 280 aa, + strand): EpsI. predicted role: biosynthetic, additional; domains Glycos_transf_2
- epsJ (AAX19709.1; 360 aa, + strand): EpsJ
- epsK (AAX19710.1; 316 aa, + strand): EpsK. predicted role: biosynthetic, additional; domains Glycos_transf_2
- epsM (AAX19711.1; 482 aa, + strand): EpsM. predicted role: biosynthetic, additional; domains Polysacc_synt
- epsL (AAX19712.1; 300 aa, + strand): EpsL
- AAX19713.1 (300 aa, - strand): unknown

References: PMID 16269783

This cluster makes exopolysaccharide (MIBiG BGC0000764).

Compounds
- exopolysaccharide